GSTM1 (Homo sapiens): relations recorded in PathBank
These relations were computed from reaction records, so a cited paper may support only one of the underlying steps.

GSTM1 catalyses a step that follows the step catalysed by GLO1; GSS [PMID 3395122, 6989049, 7646467, 8182750, 8203914, 8331657 and 23 more]; HAGH.